EC 2.4.1.41: polypeptide N-acetylgalactosaminyltransferase (BRENDA) (part 1 of 8)
Reaction: UDP-N-acetyl-alpha-D-galactosamine + polypeptide = UDP + N-acetyl-alpha-D-galactosaminyl-polypeptide
Class: Transferases > Glycosyltransferases > Hexosyltransferases
Synonyms: (UDP)-N-acetyl-alpha-D-galactosamine:polypeptide N-acetylgalactosaminyltransferase, acetylgalactosaminyltransferase, uridine diphosphoacetylgalactosamine-glycoprotein, dGalNAc-T3, Eg-ppGalNAc-T1, GalNAc transferase, GalNAc-T, GalNAc-T1, GalNAc-T11, GalNAc-T12, GalNAc-T14, GalNAc-T16, GalNAc-T2, GalNAc-T3, GalNAc-T4, GalNAc-T5, GalNAc-T6, GalNAc-T7, GalNAc-transferase, GalNAc-transferase T1, GALNT12, GALNT14, GALNT3, glycopeptide-preferring polypeptide GalNAc transferase 10, glycoprotein acetylgalactosaminyltransferase, More, N-acetyl-alpha-D-galactosamine:polypeptide N-acetylgalactosaminyl-transferase, N-acetylgalactosaminyltransferase, N-acetylgalactosaminyltransferase-like 1, PGANT, PGANT1, PGANT2, PGANT3, PGANT4, PGANT5, PGANT6, PGANT7, PGANT8, polypeptide GalNAc transferase, polypeptide GalNAc transferase 2, polypeptide GalNAc-transferase, polypeptide GalNAc-transferase 2, polypeptide GalNAc-transferase-2, polypeptide GalNAcT, polypeptide N-acetylgalactosaminyl transferase-3, polypeptide N-acetylgalactosaminyltransferase, polypeptide N-acetylgalactosaminyltransferase 12, polypeptide N-acetylgalactosaminyltransferase 14, polypeptide N-acetylgalactosaminyltransferase 2, polypeptide N-acetylgalactosaminyltransferase 3, polypeptide N-acetylgalactosaminyltransferase 6, polypeptide N-acetylgalactosaminyltransferase-1, polypeptide-N-acetylgalactosamine transferase, polyppetide GalNAc transferase, pp-GalNAc-T13, pp-GalNAc-T15, pp-GalNAc-T2, pp-GaNTases, ppGalNAc T1, ppGalNAc T10, ppGalNAc T13, ppGalNAc T16, ppGalNAc T2, ppGalNAc T3, ppGalNAc T5, ppGalNAc T6, ppGalNAc-T, ppGalNAc-T1, ppGalNAc-T10, ppGalNAc-T12, ppGalNAc-T2, ppGalNAc-T3, ppGalNAc-T4, ppGalNAc-T5, ppGalNAc-T6, ppGalNAcT, ppGalNAcT or hT, ppGaNTase, ppGaNTase-T1, ppGaNTase-T11, ppGaNTase-T12, ppGaNTase-T3, ppGaNTase-T4, ppGaNTase-T5, ppGaNTase-T6, ppGaNTases, protein-UDP acetylgalactosaminyltransferase, UDP GalNAc:polypeptide N-acetylgalactosaminyltransferase, UDP N-acetyl-alpha-D-galactosamine:polypeptide N-acetylgalactosaminyl transferase, UDP N-acetyl-alpha-Dgalactosamine:polypeptide N-acetylgalactosaminyl transferase, UDP-acetylgalactosamine-glycoprotein acetylgalactosaminyltransferase, UDP-acetylgalactosamine:peptide-N-galactosaminyltransferase, UDP-GalNAc polypeptide:GalNAc transferase-T2, UDP-GalNAc polypeptide:N-acetylgalactosaminyltransferase, UDP-GalNAc polypeptides:N-acetyl-alpha-galactosaminyltransferase, UDP-GalNAc transferase, UDP-GalNAc:polypeptide alpha-N-acetylgalactosaminyltransferase, UDP-GalNAc:polypeptide alpha-N-acetylgalactosaminyltransferase-2, UDP-GalNAc:polypeptide alpha-N-acetylgalactosaminyltransferase-T1, UDP-GalNAc:polypeptide alphaN-acetylgalactosaminyltransferase, UDP-GalNAc:polypeptide GalNAc transferase, UDP-GalNAc:polypeptide N-acetylgalactosaminyl transferase, UDP-GalNAc:polypeptide N-acetylgalactosaminyltransferase, UDP-GalNAc:polypeptide N-acetylgalactosaminyltransferase 18, UDP-GalNAc:polypeptide N-acetylgalactosaminyltransferase 3, UDP-GalNAc:polypeptide N-acetylgalactosaminyltransferase 9, UDP-GalNAc:polypeptide N-acetylgalactosaminyltransferase-T3, UDP-N-acetyl-alpha-D-galactosamine:polypeptide N-acetylgalactosaminyltransferase, UDP-N-acetyl-alpha-D-galactosamine:polypeptide N-acetylgalactosaminyltransferase 1, UDP-N-acetyl-alpha-D-galactosamine:polypeptide N-acetylgalactosaminyltransferase 13, UDP-N-acetyl-alpha-D-galactosamine:polypeptide N-acetylgalactosaminyltransferase 13V1, UDP-N-acetyl-alpha-D-galactosamine:polypeptide N-acetylgalactosaminyltransferase 16, UDP-N-acetyl-alpha-D-galactosamine:polypeptide N-acetylgalactosaminyltransferase 17, UDP-N-acetyl-alpha-D-galactosamine:polypeptide N-acetylgalactosaminyltransferase 18, UDP-N-acetyl-alpha-D-galactosamine:polypeptide N-acetylgalactosaminyltransferase 19, UDP-N-acetyl-alpha-D-galactosamine:polypeptide N-acetylgalactosaminyltransferase 20, UDP-N-acetyl-alpha-D-galactosaminyltransferase, UDP-N-acetyl-D-galactosamine: polypeptide N-acetylgalactosaminyltransferase-6, UDP-N-acetyl-D-galactosamine:polypeptide N-acetylgalactosaminyltransferase-T1, UDP-N-acetyl-D-galactosamine:polypeptide N-acetylgalactosaminyltransferase-T10, UDP-N-acetyl-D-galactosamine:polypeptide N-acetylgalactosaminyltransferase-T3, UDP-N-acetylgalactosamine polypeptide: N-acetylgalactosaminyl-transferase, UDP-N-acetylgalactosamine-glycoprotein N-acetylgalactosaminyltransferase, UDP-N-acetylgalactosamine-protein N-acetylgalactosaminyltransferase, UDP-N-acetylgalactosamine:kappa-casein polypeptide N-acetylgalactosaminyltransferase, UDP-N-acetylgalactosamine:polypeptide N-acetyl-alpha-galactosaminyltransferase, UDP-N-acetylgalactosamine:polypeptide N-acetylgalactosaminyltransferase, UDP-N-acetylgalactosamine:protein N-acetylgalactosaminyl transferase, UDP-N-alpha-D-galactosamine: polypeptide N-acetylgalactosaminyltransferase, UDP-polypeptide N-acetylgalactosaminyl transferase, uridine diphosphate-GalNAc:polypeptide N-acetylgalactosaminyltransferase 3, uridine diphosphoacetylgalactosamine-glycoprotein acetylgalactosaminyltransferase, xGaltnl-1
KEGG pathways: Mucin type O-glycan biosynthesis; Other types of O-glycan biosynthesis
MetaCyc pathways: mucin core 1 and core 2 O-glycosylation; mucin core 3 and core 4 O-glycosylation

Sugiura, M.; Kawasaki, T.; Yamashina, I. Purification and characterization of UDP-GalNAc:polypeptide N-acetylgalactosamine transferase from an ascites hepatoma, AH 66 (1982), J. Biol. Chem., 257, 9501-9507.
Organisms: Rattus norvegicus
Protein: female albino rats
Substrates and products: not: lacto-N-fucopentaose I, ceramide dihexosides, ceramide trihexosides, globoside; UDP-N-acetyl-D-galactosamine + A1 protein -> UDP + N-acetyl-D-galactosaminyl-A1 protein; UDP-N-acetyl-D-galactosamine + apoantifreeze glycoproteins -> UDP + N-acetyl-D-galactosaminyl-apoantifreeze glycoproteins (apoantifreeze glycoprotein of high molecular weight accepts GalNAc much faster than apoantifreeze glycoprotein 8); UDP-N-acetyl-D-galactosamine + apofetuin -> UDP + N-acetyl-D-galactosaminyl-apofetuin (lowest rate of transfer); UDP-N-acetyl-D-galactosamine + apomucin -> UDP + N-acetyl-D-galactosaminyl-apomucin (enzymatically prepared apomucin accepts GalNAc much faster than chemically prepared apomucin); UDP-N-acetyl-D-galactosamine + kappa-casein -> UDP + N-acetyl-D-galactosaminyl-kappa-casein; UDP-N-acetyl-D-galactosamine + polypeptide -> UDP + N-acetyl-D-galactosaminyl-polypeptide (only UDP-GalNAc serves as sugar donor); UDP-N-acetyl-D-galactosamine + polypeptide -> UDP + N-acetyl-D-galactosaminyl-polypeptide (acceptors: apomucin, kappa-casein); UDP-N-acetyl-D-galactosamine + polypeptide -> UDP + N-acetyl-D-galactosaminyl-polypeptide (acceptors: A1 protein, apofetuin, apoantifreeze glycoproteins, frequent glycosylation of the abundant serine plus threonine residues of mucins)
Metals and ions: Co2+ (less stimulation than by Mn2+); Cu2+ (less stimulation than by Mn2+); Mn2+ (requirement); Mn2+ (most effective cation)
Inhibitors (-): EDTA (10 mM, complete inhibition); not inhibited by ATP, CDP, GDP; UDP (competitive); UMP (uncompetitive); UTP (competitive)
Ki: 0.026 mM for UDP; 0.0835 mM for UTP; 0.347 mM for UMP
KM: 0.0417 mM for UDP-GalNAc
Specific activity: 0.39 µmol/min/mg; 2.12 µmol/min/mg (purified enzyme)
Localisation: membrane (membrane-bound)
Source tissue: hepatoma ascites cell (AH-66 ascites hepatoma cells, harvested 6-7 days after the intraperitoneal transfer of ascites fluid from donor rats, activity much higher than in rat liver)
Subunits: monomer (1 * 56000, SDS-PAGE in presence of 2-mercaptoethanol)
Molecular weight: 54000 Da (gel filtration); 56000 Da (1 * 56000, SDS-PAGE in presence of 2-mercaptoethanol)
pH optimum: 7.5
Temperature optimum: 37 °C (assay at)
Storage: -20°C, 3 months, stable
Purification: 48100fold

Takeuchi, M.; Yoshikawa, M.; Sasaki, R.; Chiba, R. Purification and characterization of UDP-N-acetylgalactosamine:kappa-casein polypeptide N-acetylgalactosaminyltransferase from mammary gland of lacting cow (1985), Agric. Biol. Chem., 49, 1059-1069.
Organisms: Bos taurus
Protein: lactating cow
Natural substrates and products: UDP-N-acetyl-D-galactosamine + kappa-casein -> UDP + N-acetyl-D-galactosaminyl-kappa-casein (glycosylation of kappa-casein occurs after casein micelle formation triggered by the accumulation of Ca2+ in vivo)
Substrates and products: not: alphaS1-casein, alphaS2-casein, beta-casein, alpha-lactalbumin, beta-lactoglobulin, bovine serum albumin; UDP-N-acetyl-D-galactosamine + apomucin -> UDP + N-acetyl-D-galactosaminyl-apomucin (best substrate, poorer substrates: asialo mucin, native mucin); UDP-N-acetyl-D-galactosamine + kappa-casein -> UDP + N-acetyl-D-galactosaminyl-kappa-casein (kappa-subcomponent 1, the nonglycosylated kappa-casein, is the best substrate among kappa-casein subcomponents, asialo kappa-casein, agalacto kappa-casein and nature kappa-casein); UDP-N-acetyl-D-galactosamine + polypeptide -> UDP + N-acetyl-D-galactosaminyl-polypeptide (acceptor: asialo mucin, subcomponents of kappa-casein, asialo kappa-casein, agalacto kappa-casein); UDP-N-acetyl-D-galactosamine + polypeptide -> UDP + N-acetyl-D-galactosaminyl-polypeptide (acceptors: apomucin, kappa-casein)
Metals and ions: Ba2+ (stimulates to a smaller extent than Mn2+); Ca2+ (stimulates to a smaller extent than Mn2+); Mg2+ (stimulates to a smaller extent than Mn2+); Mn2+ (requirement); Mn2+ (strong stimulation, maximal activity at 4-10 mM); Zn2+ (stimulates to a smaller extent than Mn2+)
Activators (+): DTT (required for maximal activity); Triton X-100 (required for maximal activity)
Inhibitors (-): ADP (weak); alphaS1-casein (strong inhibition of GalNAc transfer to kappa-casein, reversed by Ca2+); AMP; ATP (weak); CDP; CMP; CTP; GDP (weak); GMP; GTP; Helix pomatia lectin; not inhibited by wheat germ lectin; Soybean lectin; UDP (strong); UMP; UTP
KM: Km: 0.192 mg/ml: apomucin, 1.15 mg/ml: kappa-subcomponent 1, 5.1 mg/ml: kappa-subcomponent 7; 0.0162 mM for UDP-GalNAc
Specific activity: 0.00863 µmol/min/mg
Localisation: Golgi membrane (specifically localized in)
Source tissue: mammary gland
Molecular weight: 200000 Da (gel filtration)
pH optimum: pI: 6.4; 6.5-7.5 (Tris, imidazole and MES buffer, kappa-casein)
Temperature optimum: 25 °C (assay at)
Thermal stability: 4-35 °C (1 h, less than 20% loss of activity); 45 °C (1 h, 50% loss of activity); 55 °C (1 h, complete loss of activity)
Purification: 7500fold
Application: molecular biology (enzyme will be useful for the in vitro glycosylation of proteins obtained from microorganisms by gene manipulation techniques)

Wang, Y.; Agrwal, N.; Eckhardt, A.E.; Stevens, R.D.; Hill, R.L. The acceptor substrate specificity of porcine submaxillary UDP-GalNAc:polypeptide N-acetylgalactosaminyltransferase is dependent on the amino acid sequences adjacent to serine and threonine residues (1993), J. Biol. Chem., 268, 22979-22983.
Organisms: Sus scrofa
Natural substrates and products: UDP-N-acetyl-D-galactosamine + polypeptide -> UDP + N-acetyl-D-galactosaminyl-polypeptide (catalyzes the first step in biosynthesis of O-linked oligosaccharides in many glycoproteins)
Substrates and products: UDP-N-acetyl-alpha-D-galactosamine + Asp-Ala-Ala-Ser-Ala-Ala-Pro-Leu -> ?; UDP-N-acetyl-alpha-D-galactosamine + Gln-Ala-Ala-Gly-Thr-Ser-Gly-Ala-Gly-Pro-Gly -> ?; UDP-N-acetyl-alpha-D-galactosamine + Pro-Pro-Asp-Ala-Ala-Ser-Ala-Ala-Pro-Leu-Arg -> ?; UDP-N-acetyl-alpha-D-galactosamine + Pro-Pro-Asp-Ala-Ser-Ser-Ser-Ala-Pro-Leu-Arg -> ?; UDP-N-acetyl-alpha-D-galactosamine + Pro-Pro-Asp-Val-Val-Ser-Val-Val-Pro-Leu-Arg -> ?; UDP-N-acetyl-alpha-D-galactosamine + Val-Leu-Gly-Ala-Thr-Ala-Val -> ?; UDP-N-acetyl-alpha-D-galactosamine + Val-Leu-Gly-Thr-Ala-Ala-Val -> ?; UDP-N-acetyl-alpha-D-galactosamine + Val-Leu-Gly-Thr-Thr-Ala-Val -> ?; UDP-N-acetyl-D-galactosamine + polypeptide -> UDP + N-acetyl-D-galactosaminyl-polypeptide (acceptors: synthetic polypeptides with sequences identical or similar to those found in porcine mucin or human erythropoietin, acceptor substrate specificity is dependent on the amino acid sequence adjacent to serine and threonine residues, but it is more sensitive to the sequence adjacent to serine than to threonine)
KM: 4.5 mM for Pro-Pro-Asp-Ala-Ala-Ser-Ala-Ala-Pro-Leu-Arg; 8.3 mM for Val-Leu-Gly-Thr-Ala-Ala-Val; 12.9 mM for Pro-Pro-Asp-Val-Val-Ser-Val-Val-Pro-Leu-Arg; 14 mM for Val-Leu-Gly-Ala-Thr-Ala-Val; 14.9 mM for Asp-Ala-Ala-Ser-Ala-Ala-Pro-Leu; 18 mM for Pro-Pro-Asp-Ala-Ser-Ser-Ser-Ala-Pro-Leu-Arg; 18.6 mM for Val-Leu-Gly-Thr-Thr-Ala-Val; 39.5 mM for Gln-Ala-Ala-Gly-Thr-Ser-Gly-Ala-Gly-Pro-Gly
Source tissue: submaxillary gland
Temperature optimum: 37 °C (assay at)

Wang, Y.; Abernethy, J.L.; Eckhardt, A.E.; Hill, R.L. Purification and characterization of a UDP-GalNAc:polypeptide N-acetylgalactosaminyltransferase specific for glycosylation of threonine residues (1992), J. Biol. Chem., 267, 12709-12716.
Organisms: Sus scrofa
Natural substrates and products: UDP-N-acetyl-D-galactosamine + polypeptide -> UDP + N-acetyl-D-galactosaminyl-polypeptide (first step in biosynthesis of O-linked oligosaccharides in submaxillary gland)
Substrates and products: not: UDP-GlcNAc; not: UDP-Gal; UDP-N-acetyl-alpha-D-galactosamine + Val-Leu-Gly-Thr-Thr-Ala-Val -> ?; UDP-N-acetyl-alpha-D-galactosamine + Val-Lys-Thr-Glu-Ala-Thr-Thr-Phe-Ile -> ?; UDP-N-acetyl-D-galactosamine + apomucin -> UDP + N-acetyl-D-galactosaminyl-apomucin (porcine apomucin); UDP-N-acetyl-D-galactosamine + apomucin -> UDP + N-acetyl-D-galactosaminyl-apomucin (ovine apomucin); UDP-N-acetyl-D-galactosamine + polypeptide -> UDP + N-acetyl-D-galactosaminyl-polypeptide (acceptors: ovine and porcine apomucin, porcine mucin-like synthetic peptides); UDP-N-acetyl-D-galactosamine + polypeptide -> UDP + N-acetyl-D-galactosaminyl-polypeptide (specifically transfers N-acetylgalactosamine from UDP-GalNAc to the hydroxyl group of threonine, no transferase activity towards serine-containing peptides, amino acid sequence adjacent to glycosylated Thr residues may influence the rate of glycosylation)
Metals and ions: Cd2+ (less stimulation than by Mn2+); Co2+ (less stimulation than by Mn2+); Cu2+ (less stimulation than by Mn2+); Mn2+ (metal-free enzyme is inactive, Mn2+ is the best activator, maximal activity at 5 mM, half-maximal activity at 0.4 mM MnCl2, 20 and 100 mM result in 10% and 80% inhibition); no reactivation of metal-free enzyme by Mg2+, Zn2+ and Ca2+; Ni2+ (less stimulation than by Mn2+)
Activators (+): DTT (activates, especially after storage)
Inhibitors (-): Mn2+ (Mn2+ is the best activator, maximal activity at 5 mM, 20 and 100 mM result in 10% and 80% inhibition)
KM: Km: 1.01 mg/ml: ovine apomucin, 2.54 mg/ml: porcine apomucin; 0.006 mM for UDP-GalNAc (ovine apomucin); 7.2 mM for Val-Lys-Thr-Glu-Ala-Thr-Thr-Phe-Ile; 18.6 mM for Val-Leu-Gly-Thr-Thr-Ala-Val
Specific activity: 1.65 µmol/min/mg
Localisation: membrane (membrane-bound)
Source tissue: submaxillary gland (high enzyme concentration)
Post-translational modification: glycoprotein (enzyme contains more than one N-linked oligosaccharide)
Molecular weight: 69000 Da (PAGE)
pH optimum: 6.8-8.2
pH range: 4.5-9.5 (pH 4.5: no activity, pH 6.8: gradual decrease of activity below, pH 9.5: 16% of activity maximum)
Temperature optimum: 37 °C (assay at)
Thermal stability: 37 °C (8 h, 20 mM imidazole-HCl, pH 7.2, 0.1% Triton X-100, 5 mM MnCl2, 5% w/v glycerol, 40% loss of activity)
Storage: -20°C, 20 mM imidazole-HCl, pH 7.2, 0.1% Triton X-100, 5 mM MnCl2, 60% w/v glycerol, 1 year, stable; 4°C, 20 mM imidazole-HCl, pH 7.2, 0.1% Triton X-100, 5 mM MnCl2, 25% w/v glycerol, 1 month, 10% loss of activity
Purification: 1320fold

Hatanaka, K.; Slama, J.T.; Elbein, A.D. Synthesis of a new inhibitor of the UDP-GalNAc:polypeptide galactosaminyl transferase (1991), Biochem. Biophys. Res. Commun., 175, 668-672.
Organisms: Sus scrofa
Substrates and products: UDP-N-acetyl-D-galactosamine + apomucin -> UDP + N-acetyl-D-galactosaminyl-apomucin (porcine apomucin); UDP-N-acetyl-D-galactosamine + polypeptide -> UDP + N-acetyl-D-galactosaminyl-polypeptide (O-glycosylation of the polypeptide, acceptor: porcine stomach mucin)
Metals and ions: Mn2+ (requirement)
Inhibitors (-): UMP-1-hexadecanesulfonic anhydride (50% inhibition at 0.16 mM, competitive); UMP-1-octanesulfonic anhydride; UMP-butanesulfonic anhydride
Source tissue: submaxillary gland
Temperature optimum: 37 °C (assay at)

Elhammer, A.; Kornfeld, S. Purification and characterization of UDP-N-acetylgalactosamine: polypeptide N-acetylgalactosaminyltransferase from bovine colostrum and murine lymphoma BW5147 cells (1986), J. Biol. Chem., 261, 5249-5255.
Organisms: Bos taurus, Mus musculus
Protein: colostrum [Bos taurus]
Natural substrates and products: UDP-N-acetyl-D-galactosamine + polypeptide -> UDP + N-acetyl-D-galactosaminyl-polypeptide (key role in O-linked glycosylation, catalyzes first step in the assembly) [Mus musculus, Bos taurus]
Substrates and products: not: UDP-Glc [Bos taurus]; not: UDP-GlcNAc [Bos taurus]; not: UDP-Gal [Bos taurus]; UDP-N-acetyl-D-galactosamine + apomucin -> UDP + N-acetyl-D-galactosaminyl-apomucin (deglycosylated bovine submaxillary mucin) [Bos taurus]; UDP-N-acetyl-D-galactosamine + polypeptide -> UDP + N-acetyl-D-galactosaminyl-polypeptide (acceptor: deglycosylated bovine submaxillary mucin) [Bos taurus]; UDP-N-acetyl-D-galactosamine + polypeptide -> UDP + N-acetyl-D-galactosaminyl-polypeptide (only UDP-GalNAc serves as sugar donor) [Mus musculus, Bos taurus]
Metals and ions: Cd2+ (partially restores activity after EDTA treatment) [Bos taurus]; Co2+ (almost as effective as Mn2+, restores activity after EDTA treatment) [Bos taurus]; Mn2+ (requirement) [Mus musculus, Bos taurus]; Mn2+ (maximal activity at 2.5 mM, restores activity after EDTA treatment) [Bos taurus]; Mn2+ (most effective cation) [Bos taurus]; Ni2+ (partially restores activity after EDTA treatment) [Bos taurus]
Inhibitors (-): EDTA (0.5 mM, complete inhibition) [Bos taurus]
KM: Km: 2.5 mg/ml: deglycosylated bovine submaxillary mucin [Bos taurus]; 0.008 mM for UDP-GalNAc [Bos taurus]
Specific activity: 0.15 µmol/min/mg [Mus musculus]; 1.86 µmol/min/mg [Bos taurus]
Localisation: membrane (membrane-bound) [Mus musculus, Bos taurus]; soluble (may be a proteolytic cleavage product from a membrane-bound form) [Bos taurus]
Source tissue: BW-5147 cell (lymphoma cells) [Mus musculus]; colostrum [Bos taurus]
Post-translational modification: glycoprotein (2 N-linked oligosaccharides, on most enzyme molecules both oligosaccharides are of the complex type, but some molecules contain one complex type and one high mannose type) [Bos taurus]
Subunits: monomer (1 * 70000, SDS-PAGE) [Mus musculus, Bos taurus]
Molecular weight: 69000 Da (gel filtration) [Bos taurus]; 70000 Da (1 * 70000, SDS-PAGE) [Mus musculus, Bos taurus]; 71500 Da (gel filtration) [Mus musculus]
pH optimum: 7.2-8.6 [Bos taurus]
Temperature optimum: 37 °C (assay at) [Mus musculus, Bos taurus]
Storage: enzyme loses activity upon storage [Bos taurus]
Purification: 2500fold [Mus musculus]; 517000fold [Bos taurus]; partial [Mus musculus]

Briand, J.P.; Andrews, S.P.; Cahill, E.; Conway, N.A.; Young, J.D. Investigation of the requirements for O-glycosylation by bovine submaxillary gland UDP-N-acetylgalactosamine:polypeptide N-acetylgalactosamine transferase using synthetic peptide substrates (1981), J. Biol. Chem., 256, 12205-12207.
Organisms: Bos taurus
Substrates and products: UDP-N-acetyl-alpha-D-galactosamine + Ac-Asn-Leu-Thr-Pro-Pro-Pro -> ?; UDP-N-acetyl-alpha-D-galactosamine + Ac-Thr-Pro-Pro-Pro -> ?; UDP-N-acetyl-alpha-D-galactosamine + Arg-Thr-Pro-Pro-Pro -> ?; UDP-N-acetyl-alpha-D-galactosamine + Pro-Thr-Ala-Pro-Pro-Pro -> ?; UDP-N-acetyl-D-galactosamine + polypeptide -> UDP + N-acetyl-D-galactosaminyl-polypeptide (octapeptide Val-Thr-Pro-Arg-Thr-Pro-Pro-Pro is the best substrate, threonine cannot be glycosylated without a carboxyl triprolyl sequence, the alpha-amino acid group of the threonine must be blocked, the nature of the group NH2-terminal to the threonine affects the kinetics of the reaction, one residue can be between the threonine and the triprolyl sequence); UDP-N-acetyl-D-galactosamine + polypeptide -> UDP + N-acetyl-D-galactosaminyl-polypeptide (O-glycosylating enzyme, acceptors: synthetic peptides in which the Thr-Pro-Pro-Pro sequence is varied)
KM: 0.06 mM for UDP-GalNAc; 0.4 mM for myelin basic protein; 0.4 mM for Arg-Thr-Pro-Pro-Pro; 0.52 mM for Pro-Thr-Ala-Pro-Pro-Pro; 1.33 mM for Ac-Thr-Pro-Pro-Pro; 2 mM for Ac-Asn-Leu-Thr-Pro-Pro-Pro
Localisation: membrane
Source tissue: submaxillary gland
pH optimum: 7.2 (peptides Ac-Thr-Pro-Pro-Pro and Pro-Arg-Thr-Pro-Pro-Pro)
Temperature optimum: 37 °C (assay at)

Cottrell, J.M.; Hall, R.L.; Sturton, R.G.; Kent, P.W. Polypeptide N-acetylgalactosaminyltransferase activity in tracheal epithelial microsomes (1992), Biochem. J., 283, 299-305.
Organisms: Sus scrofa
Natural substrates and products: UDP-N-acetyl-D-galactosamine + polypeptide -> UDP + N-acetyl-D-galactosaminyl-polypeptide (key role in overall control of O-glycosylation); UDP-N-acetyl-D-galactosamine + polypeptide -> UDP + N-acetyl-D-galactosaminyl-polypeptide (primary step in the production of mucin-type O-linked oligosaccharide groups in glycoproteins)
Substrates and products: UDP-N-acetyl-alpha-D-galactosamine + Val-Thr-Pro-Arg-Thr-Pro-Pro-Pro -> ?; UDP-N-acetyl-D-galactosamine + apomucin -> UDP + N-acetyl-D-galactosaminyl-apomucin (deglycosylated bovine submaxillary mucin); UDP-N-acetyl-D-galactosamine + myelin basic protein -> UDP + N-acetyl-D-galactosaminyl-myelin basic protein; UDP-N-acetyl-D-galactosamine + polypeptide -> UDP + N-acetyl-D-galactosaminyl-polypeptide (L-threonine specifically O-glycosylated in alpha-configuration, Thr-Pro-Pro-Pro-sequence requires a peptide length of five or more for significant acceptor activity); UDP-N-acetyl-D-galactosamine + polypeptide -> UDP + N-acetyl-D-galactosaminyl-polypeptide (acceptors: bovine submaxillary mucin core protein, myelin basic protein); UDP-N-acetyl-D-galactosamine + polypeptide -> UDP + N-acetyl-D-galactosaminyl-polypeptide (O-glycosylating enzyme, acceptors: synthetic peptides in which the Thr-Pro-Pro-Pro sequence is varied)
Metals and ions: Mn2+ (requirement); Mn2+ (maximal activity at 10 mM)
Activators (+): Triton X-100 (required for maximal activity); Triton X-100 (0.1% w/v)
Inhibitors (-): EDTA (Na2EDTA, 7.5 mM, complete inhibition)
KM: 0.11 mM for UDP-GalNAc; 3 mM for Val-Thr-Pro-Arg-Thr-Pro-Pro-Pro
Localisation: membrane (membrane-bound)
Source tissue: tracheal epithelium
pH optimum: 7.5
Temperature optimum: 37 °C (assay at)

Homa, F.L.; Baker, C.A.; Thomsen, D.R.; Elhammer, A.P. Conversion of a bovine UDP-GalNAc:polypeptide, N-acetylgalactosaminyltransferase to a soluble, secreted enzyme, and expression in Sf9 cells (1995), Protein Expr. Purif., 6, 141-148.
Organisms: Bos taurus
Natural substrates and products: UDP-N-acetyl-D-galactosamine + polypeptide -> UDP + N-acetyl-D-galactosaminyl-polypeptide (post-translational, initial reaction in O-linked oligosaccharide biosynthesis)
Substrates and products: UDP-N-acetyl-alpha-D-galactosamine + Pro-Pro-Ala-Ser-Thr-Ser-Ala-Pro-Gly -> ?; UDP-N-acetyl-alpha-D-galactosamine + Pro-Pro-Asp-Ala-Ala-Ser-Ala-Ala-Pro-Leu-Arg -> ?; UDP-N-acetyl-D-galactosamine + apomucin -> UDP + N-acetyl-D-galactosaminyl-apomucin (bovine apomucin); UDP-N-acetyl-D-galactosamine + polypeptide -> UDP + N-acetyl-D-galactosaminyl-polypeptide (acceptors: synthetic peptides); UDP-N-acetyl-D-galactosamine + polypeptide -> UDP + N-acetyl-D-galactosaminyl-polypeptide (transfer of GalNAc to a serine or threonine residue on the acceptor protein)
KM: 0.0017 mM for UDP-GalNAc; 3.6 mM for Pro-Pro-Asp-Ala-Ala-Ser-Ala-Ala-Pro-Leu-Arg; 6.5 mM for Pro-Pro-Ala-Ser-Thr-Ser-Ala-Pro-Gly
Specific activity: 2.16 µmol/min/mg
Localisation: membrane (membrane-bound); membrane (type II membrane protein containing a 23-amino acid transmembrane domain and an 8-amino acid cytoplasmic tail); intracellular membrane-bound enzyme, localized in the secretory pathway; soluble (soluble, secreted enzyme is prepared by substituting the honeybee melittin leader sequence for the sequences coding for the cytoplasmic and membrane spanning domains)
Post-translational modification: glycoprotein (contains 3 N- and 1 O-linked oligosaccharide structures per molecule, soluble enzyme contains N-acetylglucosamine, N-acetylgalactosamine, mannose, galactose and fucose, N-linked structures are likely to be of the truncated high-mannose type)
Subunits: x * 61000, SDS-PAGE
Molecular weight: 61000 Da (x * 61000, SDS-PAGE)
Cloning: full-length cDNA is cloned, a soluble enzyme construct prepared by substituting the honeybee melittin leader sequence for the sequences coding for the cytoplasmic and membrane spanning domains is expressed in insect Sf9 cells using a recombinant baculovirus, nucleotide and amino acid sequence
Purification: 21fold, recombinant soluble enzyme, expressed in Sf9 cells

Brockhausen, I.; Toki, D.; Brockhausen, J.; Peters, S.; Bielfeldt, T.; Kleen, A.; Paulsen, H.; Meldal, M.; Hagen, F.; Tabak, L.A. Specificity of O-glycosylation by bovine colostrum UDP-GalNAc: polypeptide alpha-N-acetylgalactosaminyltransferase using synthetic glycopeptide substrates (1996), Glycoconj. J., 13, 849-856.
Organisms: Bos taurus
Protein: colostrum
Natural substrates and products: UDP-N-acetyl-D-galactosamine + polypeptide -> UDP + N-acetyl-D-galactosaminyl-polypeptide (catalyzes the first step in biosynthesis of O-linked oligosaccharides in many glycoproteins); UDP-N-acetyl-D-galactosamine + polypeptide -> UDP + N-acetyl-D-galactosaminyl-polypeptide (catalyzes in vivo glycosylation of both threonine and serine)
Substrates and products: UDP-N-acetyl-alpha-D-galactosamine + Ac-Pro-Thr-Thr-Thr -> ?; UDP-N-acetyl-alpha-D-galactosamine + Ac-Pro-Thr-Thr-Thr-Pro-Ile-Ser-Thr-NH2 -> ?; UDP-N-acetyl-D-galactosamine + polypeptide -> UDP + N-acetyl-D-galactosaminyl-polypeptide (acceptors: synthetic glycopeptides and peptides most of which contain sequences derived from the tandem repeat region of MUC2 mucin); UDP-N-acetyl-D-galactosamine + polypeptide -> UDP + N-acetyl-D-galactosaminyl-polypeptide (rate of incorporation of GalNAc into Thr is significantly greater than into Ser residues, presence of 1-2 GalNAc-Thr moieties in the subtrate reduces enzyme activity, especially when Galbeta1-3GalNAc is present, O-glycosylation depends on both amino acid sequence and prior glycosylation of substrates, enzyme is selective in glycosylating peptides with the Pro-Thr-Thr-Thr-Pro-Ile-Ser-Thr sequence in that the preferred primary site is the third Thr from the N-terminal end)
KM: effect of substrate glycosylation and amino acid substitution of glycopeptides on Km-values and enzyme activity; 1.3 mM for Ac-Pro-Thr-Thr-Thr-Pro-Ile-Ser-Thr-NH2 (derived from the MUC2 repeat sequence); 1.3 mM for Ac-Pro-Thr-Thr-Thr (derived from the bovine myelin basic protein sequence)
Specific activity: 30.6 µmol/min/mg
Source tissue: colostrum
Temperature optimum: 37 °C (assay at)

Mendicino, J.; Sangadala, S. Purification and characterization of UDP-GalNAc:polypeptide N-acetylgalactosaminyltransferase from swine trachea epithelium (1998), Mol. Cell. Biochem., 185, 135-145.
Organisms: Sus scrofa
Natural substrates and products: UDP-N-acetyl-D-galactosamine + polypeptide -> UDP + N-acetyl-D-galactosaminyl-polypeptide (primary step in the production of mucin-type O-linked oligosaccharide groups in glycoproteins)
Substrates and products: not: UDP-glucuronate, UDP-xylose, GDP-mannose, GDP-fucose, intact mucins, desialylated mucins, glycolipid acceptors, including globoside and ceramide hexosides, no transfer of GalNAc to terminal sugar residues in oligosaccharide chains; not: UDP-GlcNAc; not: UDP-Gal; UDP-N-acetyl-alpha-D-galactosamine + deglycosylated human trachea mucin -> ?; UDP-N-acetyl-alpha-D-galactosamine + deglycosylated swine trachea mucin -> ?; UDP-N-acetyl-D-galactosamine + apomucin -> UDP + N-acetyl-D-galactosaminyl-apomucin (deglycosylated Cowper's gland, swine and human trachea mucins); UDP-N-acetyl-D-galactosamine + polypeptide -> UDP + N-acetyl-D-galactosaminyl-polypeptide (only UDP-GalNAc serves as sugar donor); UDP-N-acetyl-D-galactosamine + polypeptide -> UDP + N-acetyl-D-galactosaminyl-polypeptide (transfer of GalNAc to a serine or threonine residue on the acceptor protein); UDP-N-acetyl-D-galactosamine + polypeptide -> UDP + N-acetyl-D-galactosaminyl-polypeptide (acceptors: deglycosylated Cowper's gland, swine and human trachea mucins, tryptic peptides prepared from them, best substrates are fragments of incompletely deglycosylated mucin polypeptide chains)
Metals and ions: Mn2+ (requirement); Mn2+ (maximal activity at 5-7.5 mM, higher concentrations are inhibitory)
Inhibitors (-): Mn2+ (at higher concentrations, 30 mM: 50% inhibition); not inhibited by UTP; UDP (competitive); UMP (uncompetitive)
Ki: 0.019 mM for UDP; 0.041 mM for UMP
KM: Km: 0.83 mg/ml: deglycosylated Cowper's gland mucin, 1.12 mg/ml: deglycosylated human trachea mucin, 0.94 mg/ml: deglycosylated swine trachea mucin, values for several tryptic peptides derived from them; 0.0063 mM for UDP-GalNAc; 0.0141 mM for deglycosylated swine trachea mucin; 0.0175 mM for deglycosylated human trachea mucin
Specific activity: 2.12 µmol/min/mg
Localisation: membrane (membrane-bound); microsome
Source tissue: tracheal epithelium
Subunits: monomer (1 * 70000, SDS-PAGE)
Molecular weight: 70000 Da (gel filtration)
pH optimum: 6.7-7.8 (broad pH-optimum between pH 6.7-7.8 with maximum at pH 7.2); 7.2 (broad pH-optimum between pH 6.7-7.8 with maximum at pH 7.2)
Temperature optimum: 37 °C (assay at)
Storage: -80°C, washed mucosal membranes, no loss of activity after 1 year
Purification: affinity chromatography on deglycosylated Cowper's gland mucin bound to Sepharose, 12500fold

Soerensen, T.; White, T.; Wandall, H.H.; Kristensen, A.K.; Roepstorff, P.; Clausen, H. UDP-N-acetyl-alpha-D-galactosamine:polypeptide N-acetylgalactosaminyltransferase. Identification and separation of two distinct transferase activities (1995), J. Biol. Chem., 270, 24166-24173.
Organisms: Homo sapiens, Ovis sp., Sus scrofa, Rattus norvegicus
Protein: male rats [Rattus norvegicus]
Natural substrates and products: UDP-N-acetyl-D-galactosamine + polypeptide -> UDP + N-acetyl-D-galactosaminyl-polypeptide [Sus scrofa]; UDP-N-acetyl-D-galactosamine + polypeptide -> UDP + N-acetyl-D-galactosaminyl-polypeptide (different enzyme activities are involved in the initiation of GalNAc O-glycosylation and these are differentially expressed in cells and organs) [Homo sapiens, Rattus norvegicus]
Substrates and products: different substrate specificities before and after Muc2 affinity chromatography of enzyme [Homo sapiens, Sus scrofa, Ovis sp.]; existence of multiple enzyme activities, differentially expressed in different organs, at least 2 distinct enzyme specificities [Homo sapiens, Rattus norvegicus]; UDP-N-acetyl-alpha-D-galactosamine + human mucin Muc2 peptide -> ? [Homo sapiens]; UDP-N-acetyl-D-galactosamine + HIV-V3 peptide -> UDP + N-acetyl-D-galactosaminyl-HIV-V3 peptide (submaxillary gland enzyme, low activity) [Sus scrofa, Ovis sp.]; UDP-N-acetyl-D-galactosamine + HIV-V3 peptide -> UDP + N-acetyl-D-galactosaminyl-HIV-V3 peptide (placenta, but not liver enzyme) [Homo sapiens]; UDP-N-acetyl-D-galactosamine + human chorionic gonadotropin-beta peptide -> UDP + N-acetyl-D-galactosaminyl-human chorionic gonadotropin-beta peptide (placenta enzyme) [Homo sapiens]; UDP-N-acetyl-D-galactosamine + human chorionic gonadotropin-beta peptide -> UDP + N-acetyl-D-galactosaminyl-human chorionic gonadotropin-beta peptide (only Ser acceptor sites, with a very low activity) [Homo sapiens, Sus scrofa, Ovis sp.]; UDP-N-acetyl-D-galactosamine + human chorionic gonadotropin-beta peptide -> UDP + N-acetyl-D-galactosaminyl-human chorionic gonadotropin-beta peptide (submaxillary gland enzyme) [Sus scrofa, Ovis sp.]; UDP-N-acetyl-D-galactosamine + polypeptide -> UDP + N-acetyl-D-galactosaminyl-polypeptide (acceptor: SIV3 peptide) [Sus scrofa]; UDP-N-acetyl-D-galactosamine + polypeptide -> UDP + N-acetyl-D-galactosaminyl-polypeptide (transfer of GalNAc to a serine or threonine residue on the acceptor protein) [Homo sapiens, Rattus norvegicus, Sus scrofa, Ovis sp.]; UDP-N-acetyl-D-galactosamine + polypeptide -> UDP + N-acetyl-D-galactosaminyl-polypeptide (acceptors: human mucin Muc1 and Muc2 peptides, human chorionic gonadotropin-beta peptide, HIV-V3 peptides) [Homo sapiens, Sus scrofa, Ovis sp.]
Inhibitors (-): HIV-V3 (competitive inhibition of Muc2 glycosylation) [Homo sapiens]; Muc2 (competitive inhibition of HIV-V3 peptide glycosylation) [Homo sapiens]
KM: values for different human mucin Muc1 peptides [Homo sapiens]; 0.23 mM for human mucin Muc2 peptide [Homo sapiens]; 0.5 mM for HIV-V3 peptide [Homo sapiens]
Specific activity: 0.09 µmol/min/mg [Sus scrofa]; 0.11 µmol/min/mg [Ovis sp.]
Source tissue: heart ventricle [Rattus norvegicus]; kidney [Homo sapiens]; kidney (expresses GalNAc-T2) [Rattus norvegicus]; liver (expresses significantly more GalNAc-T2 than GalNAc-T1) [Homo sapiens]; quantitative and qualitative differences in different organs [Homo sapiens, Rattus norvegicus]; placenta [Homo sapiens]; salivary gland [Rattus norvegicus, Sus scrofa, Ovis sp.]; submaxillary gland [Sus scrofa, Ovis sp.]; testis [Rattus norvegicus]
Molecular weight: 100000 Da (gel filtration) [Sus scrofa, Ovis sp.]
Temperature optimum: 37 °C (assay at) [Homo sapiens, Rattus norvegicus, Sus scrofa]
Purification: placenta enzyme, Muc2 peptide affinity chromatography separates two distinct transferase activities with overlapping specificity concerning Muc2 substrate, but which are distinguishable with respect to HIV-V3 substrate [Homo sapiens]; submaxillary gland enzyme, 123.5fold [Ovis sp.]; submaxillary gland enzyme, 25.4fold [Sus scrofa]